A glycan

Properties:
* Mass: 1625.5
* Composition: (Gal3Me)1 (GalNAc)1 (GlcNAc)3 (Man)3 (Xyl)1

Name of this glycan: (Gal3Me)1 (GalNAc)1 (GlcNAc)3 (Man)3 (Xyl)1
KEGG glycan G04867

Cross-references:
* CCSD
* GlyTouCan: G00123VT
* JCGGDB: JCGG-STR011264

References:
* Van Kuik JA et al. Primary structure determination of seven novel N-linked carbohydrate chains derived from hemocyanin of Lymnaea stagnalis. 3-O-methyl-D-galactose and N-acetyl-D-galactosamine as constituents of xylose-containing N-linked oligosaccharides in an animal glycoprotein. Eur J Biochem 169:399-411 (1987) PMID:3691499
